Curated chemical-gene interactions, Comparative Toxicogenomics Database
Organism: Homo sapiens

The compound results in increased expression of mRNA:
- GDNF (PMID 14687604)

The compound results in increased expression of protein:
- GDNF (PMID 14687604)

The compound results in decreased activity of protein:
- MAOB (PMID 21923181)

Interactions in context:
- Sulfasalazine inhibits the reaction [the compound results in increased expression of GDNF protein] (PMID 14687604)
- the compound results in increased localization of and results in increased activity of RELA protein (PMID 14687604)
- Sulfasalazine inhibits the reaction [the compound results in increased localization of and results in increased activity of RELA protein] (PMID 14687604)

Effects on cell and tissue processes:
- the compound inhibits the reaction [Manganese results in increased positive regulation of nitric oxide biosynthetic process], in Induced Pluripotent Stem Cells (PMID 28962525)
- the compound inhibits the reaction [Manganese results in increased positive regulation of reactive oxygen species biosynthetic process], in Induced Pluripotent Stem Cells (PMID 28962525)

Compound: rasagiline (MeSH C031967)
